Pyruvate fermentation to lactate in Streptococcus thermophilus

Class: Fermentation

Sub-pathway: (S)-lactate from pyruvate
Step 1 of 1: L-lactate dehydrogenase, gene ldh, UniProt Q60009, EC 1.1.1.27
  (S)-lactate + NAD(+) = pyruvate + NADH + H(+) [RHEA:23444]
  Regulation: Allosterically activated by fructose 1,6-bisphosphate (FBP).
  Location: Cytoplasm
  Evidence for the pathway: by sequence model
